dicyclanil
Drosophila melanogaster, Comparative Toxicogenomics Database, MeSH C121718

Interactions in context:
- CYP6G1 protein affects the susceptibility to dicyclanil (PMID 17179088)
- CYP6G1 protein results in decreased susceptibility to dicyclanil (PMID 17456446)
